Class: G protein-coupled receptor

Ligands:
1. Endogenous: INSL3 [INSL3] (agonist, full agonist; pKi 9.3-9.7; human; PMID 15649866, 18434306)
2. Endogenous: relaxin [RLN2] (agonist, full agonist; pKi 8.3-8.5; human; PMID 15649866, 18434306)
3. Endogenous: relaxin-1 [RLN1] (agonist, full agonist; pKi 8.8; human; PMID 16411781)
4. Endogenous: relaxin-3 [RLN3] (agonist, full agonist; pKi 7.0; human; PMID 16411781)
5. INSL3 [INSL3] (agonist, full agonist; pKd 10.4; human; PMID 18434306)
6. INSL3 [A(5-26):B(7-27)] (agonist; pEC50 10.0; human; PMID 22654853)
7. INSL3 [A(5-26):B(7-27)] (agonist; pKi 7.8; human; PMID 22654853)
8. NanoLuc-INSL3 (agonist; pKd 8.7; human; PMID 24056075)
9. TamRLX (agonist; human; PMID 30594862)
10. [125I]INSL3 (human) (agonist, full agonist; pKd 10.0; human; PMID 16051677)
11. [33P]relaxin (human) (agonist, full agonist; pKd 9.0-9.2; human; PMID 12506116, 15649866)
12. compound 6641 (agonist; pEC50 6.4; human; PMID 36333465)
13. europium-labelled INSL3 (agonist, full agonist; pKd 9.0; human; PMID 18529069)
14. relaxin [RLN2] (agonist, full agonist; pEC50 9.1; human; PMID 18434306)
15. relaxin [RLN] (agonist, full agonist; pKi 7.8; human; PMID 15649866)
16. relaxin [RLN] (agonist, full agonist; pKi 7.9; human; PMID 15649866)
17. (des 1-8) A-chain INSL3 analogue (antagonist, selective; human; PMID 15708846)
18. A(Δ10/15C)INSL3 (antagonist, selective; pKi 8.3; human; PMID 20570702)
19. A(10-24)INSL3 (antagonist, selective; pKi 8.7; human; PMID 18434306)
20. A(4-24)(B7-24)H2 (antagonist; pKi 6.0; human; PMID 21878627)
21. A(4-24)(B7-24)H2 (antagonist; pEC50 6.0; human; PMID 21878627)
22. A(9-26)INSL3 (antagonist, selective; pKi 9.1; human; PMID 18434306)
23. A(C10/15S)INSL3 (antagonist, selective; pKi 8.6; human; PMID 20570702)
24. INSL3 B chain dimer analogue 8 (antagonist, selective; pKi 8.5; human; PMID 20560146)
25. INSL3 B-chain analogue (antagonist, selective; pKi 5.1; human; PMID 16547350)
26. RLF-(A11-B10)-isopeptide amideA26 (xA11-B10) (antagonist; human; PMID 22574850)
27. cyclic INSL3 B-chain analogue 6 (antagonist, selective; pKi 6.7; human; PMID 17120268)

Rank order of potency: INSL3 > relaxin >> relaxin-3 (Human)

Target: RXFP2
Family: Relaxin family peptide receptors
Genes: human RXFP2; mouse Rxfp2; rat Rxfp2